Bungarotoxins
Homo sapiens, Comparative Toxicogenomics Database, MeSH D002038

Bungarotoxins binds to protein:
- CHRNA7 (PMID 10216184)

Interactions in context:
- ACHE protein alternative form inhibits the reaction [Bungarotoxins binds to CHRNA7 protein] (PMID 19287501)
- Bungarotoxins inhibits the reaction [4-(N-methyl-N-nitrosamino)-1-(3-pyridyl)-1-butanone results in increased phosphorylation of and results in increased activity of AKT1 protein] (PMID 12511591)
- Bungarotoxins inhibits the reaction [Nicotine inhibits the reaction [Copper results in increased expression of APP protein]] (PMID 16627626)
- Bungarotoxins inhibits the reaction [4-(N-methyl-N-nitrosamino)-1-(3-pyridyl)-1-butanone results in increased expression of BCL2 mRNA] (PMID 16835749)
- Bungarotoxins inhibits the reaction [Nicotine results in decreased expression of CDK4 protein] (PMID 15231866)
- Bungarotoxins binds to and results in increased activity of CHRNA7 protein (PMID 17709503)
- [Bungarotoxins binds to and results in increased activity of CHRNA7 protein] which results in increased transport of Calcium (PMID 17709503)
- Bungarotoxins inhibits the reaction [[[1-(5-chloro-2,4-dimethoxyphenyl)-3-(5-methylisoxazol-3-yl)urea affects the activity of CHRNA7 protein] co-treated with [PNU-282987 binds to and results in increased activity of CHRNA7 protein]] results in increased uptake of Calcium] (PMID 21715663)
- Bungarotoxins inhibits the reaction [Acetylcholine results in increased activity of CHRNA7 protein] (PMID 28395994)
- Bungarotoxins inhibits the reaction [epibatidine binds to CHRNA7 protein] (PMID 21703337)
- Bungarotoxins inhibits the reaction [Nicotine binds to and results in increased activity of CHRNA7 protein] (PMID 12626641)
- Bungarotoxins inhibits the reaction [Nicotine results in increased expression of CHRNA7 protein] (PMID 18450646, 35929799)
- Bungarotoxins inhibits the reaction [PNU-282987 binds to and results in increased activity of CHRNA7 protein] (PMID 21051662)
- Bungarotoxins inhibits the reaction [Tobacco Smoke Pollution results in increased expression of CHRNA7 protein] (PMID 18450646)
- Carbachol inhibits the reaction [Bungarotoxins binds to CHRNA7 protein] (PMID 10216184)
- cytisine inhibits the reaction [Bungarotoxins binds to CHRNA7 protein] (PMID 10216184)
- Dimethylphenylpiperazinium Iodide inhibits the reaction [Bungarotoxins binds to CHRNA7 protein] (PMID 10216184)
- methyllycaconitine inhibits the reaction [Bungarotoxins binds to CHRNA7 protein] (PMID 10216184)
- Nicotine inhibits the reaction [Bungarotoxins binds to CHRNA7 protein] (PMID 10216184, 9336329)
- pozanicline inhibits the reaction [Bungarotoxins binds to CHRNA7 protein] (PMID 9336329)
- Tubocurarine inhibits the reaction [Bungarotoxins binds to CHRNA7 protein] (PMID 10216184)
- Bungarotoxins binds to and results in decreased activity of CHRNA9 protein (PMID 25282151)
- Bungarotoxins inhibits the reaction [4-(N-methyl-N-nitrosamino)-1-(3-pyridyl)-1-butanone results in increased expression of CNTN1 mRNA] (PMID 19027725)
- [Mecamylamine co-treated with Dihydro-beta-Erythroidine co-treated with Bungarotoxins] inhibits the reaction [Nicotine results in increased expression of CXCR4 protein] (PMID 20457658)
- Bungarotoxins inhibits the reaction [Nicotine results in increased expression of GATA2 mRNA] (PMID 18450646)
- Bungarotoxins inhibits the reaction [Nicotine results in increased expression of GATA2 protein] (PMID 18450646)
- Bungarotoxins inhibits the reaction [Tobacco Smoke Pollution results in increased expression of GATA2 mRNA] (PMID 18450646)
- Bungarotoxins inhibits the reaction [Tobacco Smoke Pollution results in increased expression of GATA2 protein] (PMID 18450646)
- Bungarotoxins inhibits the reaction [4-(N-methyl-N-nitrosamino)-1-(3-pyridyl)-1-butanone results in increased activity of GATA3 protein] (PMID 16835749)
- Bungarotoxins inhibits the reaction [N'-nitrosonornicotine results in increased activity of GATA3 protein] (PMID 16835749)
- Bungarotoxins inhibits the reaction [N'-nitrosonornicotine results in increased expression of GATA3 mRNA] (PMID 16835749)
- Bungarotoxins inhibits the reaction [NAD inhibits the reaction [3'-O-(4-benzoyl)benzoyladenosine 5'-triphosphate results in increased secretion of IL1B protein]] (PMID 29642561)
- Bungarotoxins inhibits the reaction [4-(N-methyl-N-nitrosamino)-1-(3-pyridyl)-1-butanone results in increased expression of NFKB1 mRNA] (PMID 16835749)
- Bungarotoxins inhibits the reaction [N'-nitrosonornicotine results in increased expression of NFKB1 mRNA] (PMID 16835749)
- Bungarotoxins inhibits the reaction [Nicotine results in increased expression of NLRP3 mRNA] (PMID 39098741)
- Bungarotoxins inhibits the reaction [4-(N-methyl-N-nitrosamino)-1-(3-pyridyl)-1-butanone results in increased expression of PCNA mRNA] (PMID 16835749)
- Bungarotoxins inhibits the reaction [4-(N-methyl-N-nitrosamino)-1-(3-pyridyl)-1-butanone results in increased activity of PTGS2 protein] (PMID 18805435)
- Bungarotoxins inhibits the reaction [Nicotine promotes the reaction [RB1 protein binds to RAF1 protein]] (PMID 16862215)
- Bungarotoxins inhibits the reaction [Nicotine results in decreased expression of SLBP protein] (PMID 35929799)
- Bungarotoxins inhibits the reaction [4-(N-methyl-N-nitrosamino)-1-(3-pyridyl)-1-butanone results in increased activity of STAT1 protein] (PMID 16582591)
- Bungarotoxins inhibits the reaction [4-(N-methyl-N-nitrosamino)-1-(3-pyridyl)-1-butanone results in increased expression of STAT1 mRNA] (PMID 16835749)
- Bungarotoxins inhibits the reaction [N'-nitrosonornicotine results in increased activity of STAT1 protein] (PMID 16582591)
- Bungarotoxins inhibits the reaction [Nicotine inhibits the reaction [Lipopolysaccharides results in increased secretion of TNF mRNA]] (PMID 21606497)
- Bungarotoxins inhibits the reaction [[Nicotine co-treated with Lipopolysaccharides] results in increased expression of ZFP36 mRNA] (PMID 21606497)

Effects on cell and tissue processes:
- Bungarotoxins inhibits the reaction [4-(N-methyl-N-nitrosamino)-1-(3-pyridyl)-1-butanone results in decreased anoikis], in Bronchi, Epithelial Cells, Cells, Cultured (PMID 12511591)
- Bungarotoxins inhibits the reaction [Nicotine inhibits the reaction [Camptothecin results in increased apoptotic process]], in Caco-2 Cells (PMID 24095863)
- Bungarotoxins inhibits the reaction [Nicotine inhibits the reaction [Camptothecin results in increased apoptotic process]], in Colon, Cell Line (PMID 24095863)
- Bungarotoxins inhibits the reaction [Nicotine inhibits the reaction [Fluorouracil results in increased apoptotic process]], in Caco-2 Cells (PMID 24095863)
- Bungarotoxins inhibits the reaction [Nicotine inhibits the reaction [Fluorouracil results in increased apoptotic process]], in Colon, Cell Line (PMID 24095863)
- [Bungarotoxins binds to and results in decreased activity of CHRNA7 protein] inhibits the reaction [Nicotine results in increased cell population proliferation], in Lung, Cell Line, Tumor (PMID 16862215, 19139119)
- [Bungarotoxins binds to and results in decreased activity of CHRNA7 protein] inhibits the reaction [Nicotine results in increased cell population proliferation], in Lung, Microvessels, Endothelial Cells, Cells, Cultured (PMID 16862215)
- [Bungarotoxins binds to and results in decreased activity of CHRNA7 protein] inhibits the reaction [Nicotine results in increased cell population proliferation], in Bronchi, Epithelial Cells, Cells, Cultured (PMID 16862215)
- Bungarotoxins inhibits the reaction [4-(N-methyl-N-nitrosamino)-1-(3-pyridyl)-1-butanone results in increased cell population proliferation], in Stomach, Cell Line, Tumor (PMID 18805435)
- Bungarotoxins inhibits the reaction [Nicotine inhibits the reaction [Camptothecin results in decreased cell population proliferation]], in Caco-2 Cells (PMID 24095863)
- Bungarotoxins inhibits the reaction [Nicotine inhibits the reaction [Camptothecin results in decreased cell population proliferation]], in Colon, Cell Line (PMID 24095863)
- Bungarotoxins inhibits the reaction [Nicotine inhibits the reaction [Fluorouracil results in decreased cell population proliferation]], in Caco-2 Cells (PMID 24095863)
- Bungarotoxins inhibits the reaction [Nicotine inhibits the reaction [Fluorouracil results in decreased cell population proliferation]], in Colon, Cell Line (PMID 24095863)
